L-tryptophan biosynthesis in Wickerhamomyces anomalus (Yeast) (Hansenula anomala)

Class: Amino-acid biosynthesis

Sub-pathway: L-tryptophan from chorismate
Step 3 of 5: N-(5'-phosphoribosyl)anthranilate isomerase, gene TRP1, UniProt Q875I3, EC 5.3.1.24
  N-(5-phospho-beta-D-ribosyl)anthranilate = 1-(2-carboxyphenylamino)-1-deoxy-D-ribulose 5-phosphate [RHEA:21540]
